Text mining of the figure suggests these Homo sapiens genes: APC, CTNNB1, HNF4A, CEBPA, ODC1

Caption: All hepatoblastoma cells are commonly derived from immature hepatocytes with aberrant activation of the Wnt signaling pathway, whereas heterogeneity among cases arises from the diversity of the differentiation stage of the origins. Clusters E1/E2 are derived from liver progenitor cells at an earlier differentiation stage and consequently harbor hypermethylation of HNF4A/CEBPA-binding regions that leads to expression profiles mimicking fetal liver, which explain the poorly differentiated pathology and aggressive cell proliferation. In addition, clusters E1/E2 highly express NQO1 due to promoter hypomethylation, which induces chemoresistance. Cluster F arises from hepatoblasts at a relatively mature stage, harbors genetic features that are opposite of those observed in clusters E1/E2, and represents good prognosis.
Paper: Integrated multiomics analysis of hepatoblastoma unravels its heterogeneity and provides novel druggable targets. Masahiro Sekiguchi, et al. NPJ Precis Oncol. 2020;4:20. PMC7341754, F6
Pathway figure: Integrated multiomics analysis of hepatoblastoma unravels its heterogeneity and provides novel druggable targets
